# (12E)-labda-8(17),12,14-triene synthase
EC 4.2.3.193
Class: Lyases > Carbon-oxygen lyases > Acting on phosphates
Systematic name: (+)-copalyl-diphosphate diphosphate-lyase [(12E)-labda-8(17),12,14-triene-forming]
Also called: CldD

Reaction:
(+)-copalyl diphosphate = (12E)-labda-8(17),12,14-triene + diphosphate

Reactions in KEGG:
Copalyl diphosphate <=> (12E)-Labda-8(17),12,14-triene + Diphosphate (R11860)

Substrates:
(+)-copalyl diphosphate

Products:
(12E)-labda-8(17),12,14-triene; diphosphate

Comment:
Isolated from the bacterium Streptomyces cyslabdanicus.

Orthologs:
(12E)-labda-8(17),12,14-triene synthase (cldD, K22930)

History:
EC 4.2.3.193 created 2017

References:
Yamada Y et al. Chemical diversity of labdane-type bicyclic diterpene biosynthesis in Actinomycetales microorganisms. J Antibiot (Tokyo) 69:515-23 (2016) PMID:26814669
